# MMV030084
Type: synthetic organic

Targets:
- Plasmodium falciparum cGMP-dependent protein kinase (inhibition; pIC50 9.4; plasmodium falciparum; PMID 32359426)
- Plasmodium falciparum cGMP-dependent protein kinase (pIC50 6.7; plasmodium berghei; Luciferase bioluminescence assay to measure sporozoite invasion into HepG2 liver cells (prophylactic activity); PMID 32359426)
- Plasmodium falciparum cGMP-dependent protein kinase (pIC50 6.8; plasmodium falciparum nf54; Dual Gamete Formation Assay (DGFA): male gamete exflagellation was inhibited in the presence of MMV030084, but not when the compound was washed out prior to gamete formation. Activity against female gametes was not clearly identified; PMID 32359426)
- Plasmodium falciparum cGMP-dependent protein kinase [PKG] (pIC50 7.0; plasmodium falciparum 3d7; 72 hour growth inhibition assay; PMID 32359426)
- Plasmodium falciparum cGMP-dependent protein kinase (pIC50 6.9; plasmodium falciparum dd2; 72 hour growth inhibition assay; PMID 32359426)